Mrpl44 (MGI:MGI:1916413)
GO-CAM causal activity model. Organism: Mus musculus.

Annotated activities:
- Mrpl44 has protein binding; input Taco1 [PMID 27319982]